SLIT2
Organism: Homo sapiens

Complexes listed under this subunit:
SLIT2 x4 [PDB; PDB:2v70, PDB:2v9s, PDB:2wfh]